MNXR103182: Pristanal peroxisomal transport

Reaction: 2,6,10,14-tetramethylpentadecanal [side 1] = 2,6,10,14-tetramethylpentadecanal [side 2]
Mass and charge balanced. Transport between compartments.

The same reaction in each source database:
- BiGG PRISTANALtx (Pristanal peroxisomal transport): Pristanal c [cytosol] = Pristanal c [peroxisome]
- VMH PRISTANALtx: pristanal [peroxisome] => pristanal [cytosol]
